Organism: Phocaeicola vulgatus (strain ATCC 8482 / DSM 1447 / JCM 5826 / CCUG 4940 / NBRC 14291 / NCTC 11154) (Bacteroides vulgatus)

Sub-pathway: dimethylallyl diphosphate from (2E)-4-hydroxy-3-methylbutenyl diphosphate
Step 1 of 1: 4-hydroxy-3-methylbut-2-enyl diphosphate reductase, gene ispH (BVU_1936), UniProt A6L1P5, EC 1.17.7.4
  isopentenyl diphosphate + 2 oxidized [2Fe-2S]-[ferredoxin] + H2O = (2E)-4-hydroxy-3-methylbut-2-enyl diphosphate + 2 reduced [2Fe-2S]-[ferredoxin] + 2 H(+) [RHEA:24488]
  dimethylallyl diphosphate + 2 oxidized [2Fe-2S]-[ferredoxin] + H2O = (2E)-4-hydroxy-3-methylbut-2-enyl diphosphate + 2 reduced [2Fe-2S]-[ferredoxin] + 2 H(+) [RHEA:24825]
  Cofactors: [4Fe-4S] cluster
  Function: Catalyzes the conversion of 1-hydroxy-2-methyl-2-(E)-butenyl 4-diphosphate (HMBPP) into a mixture of isopentenyl diphosphate (IPP) and dimethylallyl diphosphate (DMAPP). Acts in the terminal step of the DOXP/MEP pathway for isoprenoid precursor biosynthesis.
  Evidence for the pathway: by sequence model

Pathway: dimethylallyl diphosphate biosynthesis (isoprenoid biosynthesis) in Phocaeicola vulgatus (strain ATCC 8482 / DSM 1447 / JCM 5826 / CCUG 4940 / NBRC 14291 / NCTC 11154) (Bacteroides vulgatus).
